MNXR161166: Phospholipid: diacylglycerol acyltransferase (20:5(5Z,8Z,11Z,14Z,17Z)/20:5(5Z,8Z,11Z,14Z,17Z)/16:0)

Reaction: 1,2-Diacyl-sn-glycerol(20:5(5Z,8Z,11Z,14Z,17Z)/20:5(5Z,8Z,11Z,14Z,17Z)) + Phosphatidylcholine(16:1(9Z)/16:0) = 1-16:1(9Z)-2-lysophosphatidylcholine + Triacylglycerol (20:5(5Z,8Z,11Z,14Z,17Z)/20:5(5Z,8Z,11Z,14Z,17Z)/16:0)
Not balanced or not checked.

The same reaction in each source database:
- BiGG PLDAGAT_EPA_EPA_PALM_PC_3_c (Phospholipid: diacylglycerol acyltransferase (20:5(5Z,8Z,11Z,14Z,17Z)/20:5(5Z,8Z,11Z,14Z,17Z)/16:0)): 1-16:1(9Z)-2-lysophosphatidylcholine + Triacylglycerol (20:5(5Z,8Z,11Z,14Z,17Z)/20:5(5Z,8Z,11Z,14Z,17Z)/16:0) = 1,2-Diacyl-sn-glycerol(20:5(5Z,8Z,11Z,14Z,17Z)/20:5(5Z,8Z,11Z,14Z,17Z)) + Phosphatidylcholine(16:1(9Z)/16:0)
